Organism: Homo sapiens

Receptors in cell-cell communication lists:
xxx: listed by Kirouac 2010

Ligand: matrix metalloproteinase 9 (MMP9)